trihydroxypterocarpan dimethylallyltransferase
EC 2.5.1.36
Class: Transferases > Transferring alkyl or aryl groups, other than methyl groups > Transferring alkyl or aryl groups, other than methyl groups (only sub-subclass identified to date)
Systematic name: prenyl-diphosphate:(6aS,11aS)-3,6a,9-trihydroxypterocarpan prenyltransferase
Also called: glyceollin synthase; dimethylallylpyrophosphate:3,6a,9-trihydroxypterocarpan dimethylallyltransferase; dimethylallylpyrophosphate:trihydroxypterocarpan dimethylallyl transferase; dimethylallyl-diphosphate:(6aS,11aS)-3,6a,9-trihydroxypterocarpan dimethyltransferase; dimethylallyl-diphosphate:(6aS,11aS)-3,6a,9-trihydroxypterocarpan dimethylallyltransferase

[Reaction]
  (1) prenyl diphosphate + (6aS,11aS)-3,6a,9-trihydroxypterocarpan = diphosphate + (6aS,11aS)-3,6a,9-trihydroxy-2-prenylpterocarpan
  (2) prenyl diphosphate + (6aS,11aS)-3,6a,9-trihydroxypterocarpan = diphosphate + (6aS,11aS)-3,6a,9-trihydroxy-4-prenylpterocarpan

[Reactions in KEGG]
  Dimethylallyl diphosphate + 3,6,9-Trihydroxypterocarpan <=> Diphosphate + Glyceocarpin (R07271)
  Dimethylallyl diphosphate + 3,6,9-Trihydroxypterocarpan <=> Diphosphate + 4-Glyceollidin (R07272)

[Substrates]
  prenyl diphosphate; (6aS,11aS)-3,6a,9-trihydroxypterocarpan

[Products]
  diphosphate; (6aS,11aS)-3,6a,9-trihydroxy-2-prenylpterocarpan; (6aS,11aS)-3,6a,9-trihydroxy-4-prenylpterocarpan

[Pathways]
  Isoflavonoid biosynthesis (map00943)
  Biosynthesis of secondary metabolites (map01110)

[Comment]
  Part of the glyceollin biosynthesis system in soy bean.

[History]
  EC 2.5.1.36 created 1989

[References]
  Leube J and Grisebach H. Further studies on induction of enzymes of phytoalexin synthesis in soybean and cultured soybean cells. Z Naturforsch C: Biosci 38:730-735 (1983)
  Zahringer U et al. Induction of phytoalexin synthesis in soybean. Structure and reactions of naturally occurring and enzymatically prepared prenylated pterocarpans from elicitor-treated cotyledons and cell cultures of soybean. Z Natursforsch C: Biosci 36:234-241 (1981)
